CLEC2B: pathway-derived functional interactions
Reactome functional interaction network. Organism: Homo sapiens.

- CLEC2B is functionally linked, without direction, to [same complex, shared input] KLRF1.